5'-triphosphoadenylyl-(2'->5')-adenosine + H2O = AMP + ATP + H(+)
Rhea reaction RHEA:56332

Left side:
- 5'-triphosphoadenylyl-(2'->5')-adenosine [5'-triphosphoadenylyl-(2'→5')-adenosine(5−)]: CHEBI:140294; formula C20H23N10O19P4, charge -5; SMILES Nc1ncnc2c1ncn2[C@@H]1O[C@H](COP(=O)([O-])O[C@@H]2[C@H](O)[C@@H](COP(=O)([O-])OP(=O)([O-])OP(=O)([O-])[O-])O[C@H]2n2cnc3c(N)ncnc32)[C@@H](O)[C@H]1O
- H2O [water]: CHEBI:15377; formula H2O, charge 0; SMILES O
Right side:
- AMP [adenosine 5'-monophosphate(2−)]: CHEBI:456215; formula C10H12N5O7P, charge -2; SMILES Nc1ncnc2c1ncn2[C@@H]1O[C@H](COP(=O)([O-])[O-])[C@@H](O)[C@H]1O
- ATP [ATP(4−)]: CHEBI:30616; formula C10H12N5O13P3, charge -4; SMILES Nc1ncnc2c1ncn2[C@@H]1O[C@H](COP(=O)([O-])OP(=O)([O-])OP(=O)([O-])[O-])[C@@H](O)[C@H]1O
- H(+) [hydron]: CHEBI:15378; formula H, charge 1; SMILES [H+]
Reaction SMILES (left to right): NC1=NC=NC2=C1/N=C\N2[C@@H]1O[C@H](COP(=O)([O-])O[C@@H]2[C@H](O)[C@@H](COP(=O)([O-])OP(=O)([O-])OP(=O)([O-])[O-])O[C@H]2N2/C=N\C3=C2N=CN=C3N)[C@@H](O)[C@H]1O.[H]O[H]>>NC1=NC=NC2=C1N=CN2[C@@H]1O[C@H](COP(=O)([O-])[O-])[C@@H](O)[C@H]1O.NC1=NC=NC2=C1N=CN2[C@@H]1O[C@H](COP(=O)([O-])OP(=O)([O-])OP(=O)([O-])[O-])[C@@H](O)[C@H]1O.[H+]
Status: approved, chemically balanced.
Comment: RHEA:56332 part-of RHEA:45964

Literature: PMID:23878220, PMID:25758703, PMID:26757803
